IPA-3 compound
Homo sapiens, Comparative Toxicogenomics Database, MeSH C541795

Interactions in context:
- IPA-3 compound inhibits the reaction [EDN1 protein results in increased expression of NPPB mRNA] (PMID 28942281)
- IPA-3 compound inhibits the reaction [EDN1 protein results in increased expression of NPPB protein] (PMID 28942281)
